Pathway figure: Kinome profiling of myxoid liposarcoma reveals NF-kappaB-pathway kinase activity and Casein Kinase II inhibition as a potential treatment option.
Paper: Kinome profiling of myxoid liposarcoma reveals NF-kappaB-pathway kinase activity and Casein Kinase II inhibition as a potential treatment option. Stefan M Willems, et al. Mol Cancer. 2010;9:257-257. PMC2955617, Figure 5
Automatic matches of the figure's words to Homo sapiens gene names (unchecked): AKT3, MAPK1, AKT2, MAP2K2, CD36, EBP, CSNK2B, MAP2K1, CSNK2A1, AKT1, CSNK2A2, MAPK3, SRC

Caption: In myxoid liposarcoma, the FUS/DDIT3 protein has been shown to upregulate the expression of CCAAT/enhancer binding protein (C/EBP) which leads to the transcription of peroxisome proliferator-activated receptors gamma and other genes involved in adipocytic differentiation. We showed that in myxoid liposarcoma, the atypical NF-kappaB pathway is active. Hereby casein kinase 2 phosphorylates the nuclear factor of kappa light polypeptide gene enhancer in B-cells inhibitor (IkB), which releases from the NF-kappaB p50/p65 complex and gets degraded. The NF-kappaB p50/p65 complex then shuttles into the nucleus were it promotes the transcription of genes involved in cell proliferation. Recent studies showed that the FUS/DDIT3 protein facilitates DNA binding of the NF-kappaB p50/p65 complex in a non-direct manner, probably by interfering with IkB. Also Src pathway is activated in myxoid liposarcoma, which leads through different signaling pathways (AKT, MEK, ERK) to tumor growth and cell survival. This pathway can be inhibited in vitro by Src-inhibitor dasatinib.
